Data on one enzyme class from the literature (BRENDA) (part 7 of 11)
Reaction: guanosine 3',5'-cyclic phosphate + H2O = GMP

KM (continued):
- 0.717 mM for 3',5'-cAMP (enzyme from cone); Gallus gallus [Huang 2004]
- 0.8 mM for cGMP (isoform PDE6, high affinity form, pH 7.0, 22°C); Dictyostelium discoideum [Bader 2007]
- 0.82 mM for 3',5'-cAMP (enzyme from rod); Gallus gallus [Huang 2004]
- 1 mM for 3',5'-cGMP (8fold higher on illumination); Lithobates catesbeianus [Kawamura 1986]
- 1.6 mM for cGMP (isoform PDE6, low affinity form, pH 7.0, 22°C); Dictyostelium discoideum [Bader 2007]

kcat:
- 0.00083 s-1 for cGMP (mutant H613A, pH 7.5, 30°C); Homo sapiens [Zoraghi 2007]
- 0.04 s-1 for cGMP (mutant F820A, pH 7.5, 30°C); Homo sapiens [Zoraghi 2007]
- 0.55 s-1 for 3',5'-cGMP (chimaeric PDE5/PDE6 catalytic domain, pH and temperature not specified in the publication); Bos taurus [Barren 2009]
- 0.8 s-1 for cGMP (mutant Y612A, pH 7.5, 30°C); Homo sapiens [Zoraghi 2007]
- 1.3 s-1 for cGMP (mutant L765A, pH 7.5, 30°C); Homo sapiens [Zoraghi 2007]
- 1.7 s-1 for cGMP (mutant Y612F, pH 7.5, 30°C); Homo sapiens [Zoraghi 2007]
- 2.2 s-1 for cGMP (wild-type, pH 7.5, 30°C); Homo sapiens [Zoraghi 2007]
- 2.5 s-1 for cGMP (mutant V782A, pH 7.5, 30°C); Homo sapiens [Zoraghi 2007]
- 3.7 s-1 for cGMP (mutant F786A, pH 7.5, 30°C); Homo sapiens [Zoraghi 2007]
- 3.8 s-1 for cGMP (mutant Q817A, pH 7.5, 30°C); Homo sapiens [Zoraghi 2007]
- 4400 s-1 for 3',5'-cGMP (recombinant human cone PDE6C, pH and temperature not specified in the publication); Homo sapiens [Muradov 2009]

Specific activity:
- assay method; Bos taurus [Liebman 1982]
- 0.000012 µmol/min/mg; Rattus norvegicus [Okada 2002]
- 0.00061 µmol/min/mg (partially purified PDE5 from N18TG2 neuroblastoma cells); Mus musculus [Giordano 2001]
- 1.44 µmol/min/mg (partially purified PDE5 from NG108-15 neuroblastoma cells); Mus musculus [Giordano 2001]
- 1200-1500 µmol/min/mg (trypsin-activated enzyme); Bos taurus [Hurley 1982a]
- 20-100 µmol/min/mg (unactivated purified enzyme); Bos taurus [Hurley 1982a]
- 5 µmol/min/mg; Rattus norvegicus [Francis 1988]

Function:
- evolution (mechanisms for PDE activation are similar in mammalian and amphibian photoreceptors as well as in rods and cones); Bos taurus [Yamazaki 2010b]
- malfunction (PDE5 inhibitors may elevate the expression of nNOS by relaxing the smooth muscle of the ureteral wall through suppression of fibrosis); Oryctolagus cuniculus [Wang 2009]
- malfunction (chronic inhibition of phosphodiesterase 5 does not prevent pressure-overload-induced right-ventricular myocardial remodeling); Rattus norvegicus [Schaefer 2009]
- malfunction (decreasing effect of PDE5 inhibition on vascular contractility, overview); Rattus norvegicus [Giachini 2011]
- malfunction (disruption of the cyclic nucleotide phosphodiesterase PDEdelta gene causes significantly reduced cGMP-PDE activity and greatly reduced ability to undergo gametogenesis); Plasmodium falciparum [Taylor 2008]
- malfunction (enhanced cGMP-dependent protein kinase activity by PDE5 inhibition negatively regulates ERK1/2 activity. PDE5 inhibition suppresses serotonin signalling and consequent cellular proliferation in primary cultured pulmonary artery smooth muscle cells); Rattus norvegicus [Li 2009]
- malfunction (identification of a Pgamma-depleted PDE as Palphabetagamma, detailed overview); Bos taurus [Yamazaki 2010b]
- malfunction (inhibition of PDE-5 slows cGMP degradation, leading to increased levels of cGMP and greater blood flow through the corpus cavernosum when nitric oxide is released during sexual stimulation, PDE-5 inhibitors have little effect on corpus cavernosum blood flow); Homo sapiens [Laties 2009]
- malfunction (inhibition of cGMP phosphodiesterase 5 suppresses matrix metalloproteinase-2 production in pulmonary artery smooth muscle cells); Rattus norvegicus [Sun 2010]
- metabolism (during rod phototransduction, cGMP and Ca2+ are regulated by PDE6, guanylate cyclase, and cGMP-gated Na+/Ca2+ channels. The level of cGMP is controlled by opposing activities of PDE6 and guanylate cyclase and, at sufficiently high levels, Na+/Ca2+ channels open to allow increased Ca2+ influx into the rod outer segment); Mus musculus [Tosi 2011]
- metabolism (modulation of the NO-cGMP pathway using the PDE-5 inhibitor zaprinast alters the display of paced mating behaviors in rats); Rattus norvegicus [Clark 2009]
- physiological function (PDE6 consistis of catalytic alpha and beta subunits and two inhibitory gamma subunits, molecular mechanism of PDE6gamma regulation of the catalytic subunits, overview. Ile86 and Ile87 residues are necessary for normal inhibition of PDE6 catalytic activity in vivo, and increased basal activity of PDE can be partially compensated by GCAP-dependent regulation of guanylyl cyclase); Mus musculus [Tsang 2011]
- physiological function (PDEdelta plays a crucial role in regulating cGMP levels during sexual development); Plasmodium falciparum [Taylor 2008]
- physiological function (cyclic GMP phosphodiesterase in bovine rod photoreceptor outer segments comprises a catalytic subunit complex, Palphabeta, and two inhibitory subunits Pgamma, and is regulated by the a subunit of transducin. The mechanism for PDE regulation involves complex formations between the gamma subunits with outer segments, overview. Pgamma as a complex with the GTP-bound transducin a subunit, GTP-Talpha, dissociates from Palphabetagammagamma on membranes, and the Palphabetagammagamma becomes Pgamma-depleted); Bos taurus [Yamazaki 2010a]
- physiological function (subunit PDEdelta is a prenyl binding protein that is essential for the shuttling of small GTPases between different membrane compartments and, thus, for their proper functioning. Farnesylated 2',3'-cyclic-nucleotide 3'-phosphodiesterase, RAB23, CDC42 and CNP are PDEdelta-interacting proteins. Subunit PDEdelta also associates with the lamin A mutant progerin in a prenyl-dependent manner); Homo sapiens [Kuechler 2018]

Expression:
- isoforms PDE1B, PDE1C, PDE2A, PDE4A, PDE4D, PDE5A, PDE7A, PDE8A, PDE8B, PDE10A, and PDE11A show an age-related increase or decrease in mRNA expression in at least 1 of the 4 brain regions examined (hippocampus, cortex, striatum, and cerebellum). mRNA expression of isoforms PDE1A, PDE3A, PDE3B, PDE4B, PDE7A, PDE7B, and PDE9A does not change with age; Mus musculus, Rattus norvegicus [Kelly 2014]
- down-regulated (the expression levels of PDE5 mRNA in the tail artery are significantly decreased in orchidectomized male mice to 31.8% of the levels in sham-operated male mice); Mus musculus [Sejima 2009]
- up-regulated (angiotensin II induces PDE5 expression in vitro); Rattus norvegicus [Giachini 2011]
- up-regulated (nitroglycerin tolerance may involve an increased activity of PDE5); Rattus norvegicus [Liu 2008]

Localisation:
- centrosome; Homo sapiens [Dolci 2006]
- centrosome (PDE5); Homo sapiens [Dolci 2006]
- cytoplasm; Rattus norvegicus [Witwicka 2007]
- cytoplasm (PDE5 is localized in discrete cytoplasmic foci); Homo sapiens [Dolci 2006]
- cytoplasm (isoform PDE5 is localized in discrete cytoplasmic foci); Homo sapiens [Dolci 2006]
- cytosol; Mycolicibacterium smegmatis, Rattus norvegicus, Mus musculus [Bhatnager 1984, Dadvar 2009, Donato 2009]
- cytosol (C1128S-PDE5/6 mutant form is located primarily in the cytosol, although some residual association occurs at the apical membrane); Drosophila melanogaster [Day 2008]
- cytosol (splice variant PDE9A5); Homo sapiens [Wang 2003]
- cytosol (subcelluar distribution); Cavia porcellus [Methven 1980]
- membrane; Plasmodium falciparum, Rattus norvegicus, Bos taurus [Yuasa 2005, Chen 2008, Yamazaki 2010b]
- membrane (approximately 37% of cGMP degradation activity is localized in the detergent-resistant membrane); Sus scrofa [Sasseville 2008]
- membrane (generation of transgenic animals with targeted expression of DmPDE6 to tubule type I (principal) cells. This reveals localization of DmPDE6 primarily at the apical membranes); Drosophila sp. (in: flies) [Day 2006]
- membrane (of rod outer segment); Bos taurus [Grant 2006]
- membrane (rod outer segment membrane); Bos taurus [Guo 2006]
- nucleus (splice variant PDE9A1); Homo sapiens [Wang 2003]
- peripheral membrane protein; Bos taurus [Otto-Bruc 1993]
- photoreceptor outer segment (rod outer segment); vertebrata, Bos taurus, Lithobates catesbeianus, Rhinella marina, Lithobates grylio [Yamazaki 1988a, Yamazaki 1988b, Deterre 1986, Kawamura 1986, Hurley 1982a, Hurley 1982b, Caretta 1986, Sitaramayya 1983, Kawamura 1993, Artemyev 1996, Artemyev 1992, Whalen 1990, Srivastava 1995, Oppert 1991a, Natochin 1996, Arshavsky 1992, Udovichenko 1993, Tar 1994, Otto-Bruc 1993, Oppert 1991b, Oppert 1991c]
- photoreceptor outer segment membrane (peripherally attached under dark conditions); Lithobates pipiens [Yamazaki 2002]
- plasma membrane (PDE5/6 is exclusively associated with the apical membrane); Drosophila melanogaster [Day 2008]
- soluble (approximately 45% of cGMP degradation activity is localized in the detergent-soluble fractions); Sus scrofa [Sasseville 2008]

Source tissue:
- determination of tissue distribution and level of the different PDE isozymes via quantitative real-time PCR expresssion analysis, overview; Homo sapiens [Lakics 2010]
- isoform PDE5 is present in all tissues examined, with heart and cardiomycete being contentious. Splice variants PDE5A1 and PDE5A2 are ubiquitous; Homo sapiens [Lin 2006]
- not detected in lymph node, mammary gland, ovary, skeletal muscle, testicle, and uterus; Homo sapiens [Almeida 2008]
- adrenal gland; Homo sapiens [Lakics 2010]
- anococcygeus muscle (higher expression than in corpus cavernosum); Rattus norvegicus [Toque 2009]
- aorta; Rattus norvegicus [Liu 2008, Korkmaz 2009]
- aorta (PDE5); Rattus norvegicus [Keravis 2005]
- aorta (PDE6); Rattus norvegicus [Keravis 2005]
- aorta (PDE9); Rattus norvegicus [Keravis 2005]
- aortic smooth muscle (isoform PDE5); Bos taurus [Goncalves 2009]
- aortic smooth muscle cell; Homo sapiens [Rybalkina 2010]
- artery (PDE5 vascular expression is decreased in arteries from angiotensin II hypertensive rats compared to control rats); Rattus norvegicus [Giachini 2011]
- artery (in the vasculature, PDE5 is the predominant PDE isoform involved in degrading cGMP); Mus musculus [Sejima 2009]
- astrocyte; Rattus norvegicus, Mus musculus [van Staveren 2002]
- bladder; Homo sapiens [Lin 2000, Lakics 2010]
- bladder (vascular endothelium and muscle fibers); Homo sapiens [Filippi 2007]
- bladder (vascular endothelium and muscle fibers only); Homo sapiens [Koehler 2009]
- bladder (vascular endothelium and muscle fibers, castration decreases and T supplementation restores PDE5 gene expression); Rattus norvegicus [Filippi 2007]
- blood platelet; Homo sapiens [Maschi 2008]
- blood platelet (PDE5); Homo sapiens [Bischoff 2004]
- blood platelet (high activity in intact platetelts); Rattus norvegicus [Mo 2004]
- blood platelet (high expression of PDE5 in blood platelets); Homo sapiens [Rybalkina 2010]
- brain; Homo sapiens, Rattus norvegicus, Mus musculus [Wang 2003, van Staveren 2002, Almeida 2008, Domek-Lopacinska 2008, Pifarre 2010, Guo 2015]
- brain (PDE5); Homo sapiens [Bischoff 2004]
- brain (isoform PDE5A shows an age-related increase or decrease in mRNA expression in at least 1 of the 4 brain regions examined (hippocampus, cortex, striatum, and cerebellum). mRNA expression of isoform PDE9A does not change with age. Age-related increases in PDE11A4, and PDE1C1 protein expression are confirmed in hippocampus of old versus young rodents, as are age-related increases in PDE8A3 protein expression in the striatum); Mus musculus, Rattus norvegicus [Kelly 2014]
- brain (low expression); Mus musculus [Giordano 2001]
- brain (parietal, frontal, temporal cortex, hippocampus, striatum, thalamus, hypothalamus, substantia nigra, nucleus accumbens, cerebellum); Homo sapiens [Lakics 2010]
- cardiac myocyte; Rattus norvegicus [Castro 2006]
- cardiomyocyte; Mus musculus [Das 2008]
- cavernous artery (phosphodiesterase 5 is exclusively detected in smooth muscle cells of the wall, no activity in vascular endothelial layer); Homo sapiens [Waldkirch 2005]
- cecum; Homo sapiens [Sopory 2004]
- cerebellum; Rattus norvegicus, Mus musculus, Homo sapiens [Okada 2002, Giordano 2001, Lakics 2010]
- cerebellum (strongest PDE9A expression in Purkinje cells); Rattus norvegicus, Mus musculus [van Staveren 2002]
- cerebral cortex; Rattus norvegicus [Domek-Lopacinska 2008]
- clitoris (PDE5 is limited to the smooth muscle of the clitoral erectile tissue); Homo sapiens [Oelke 2006]
- clitoris (presence of isoform PDE5 in smooth muscle of the clitoral erectile tissue); Homo sapiens [Oelke 2006]
- colon; Homo sapiens [Sopory 2004, Wang 2003]
- colon (low gene expression); Homo sapiens [Almeida 2008]
- corpus cavernosum; Homo sapiens, Canis lupus familiaris, Rattus norvegicus [Lin 2000, Wang 2001, Sung 2003, Toque 2009]
- corpus cavernosum (PDE5); Homo sapiens [Bischoff 2004]
- corpus cavernosum penis; Homo sapiens [Koehler 2009]
- dorsal root ganglion (PDE5A1 and PDE5A3 show an increase from embryonic day 10 to embryonicday18 and from embryonic day 18 to 5-day post-hatching chick. PDE5A2 undergoes a marked increase (about 38fold) in the first period and remains nearly constant between embryonic day 18 and 5-day post-hatching chicken); Gallus gallus [Giordano 2004]
- duodenum; Homo sapiens [Sopory 2004]
- epididymis; Homo sapiens [Koehler 2009]
- erythroid cell; Homo sapiens [Almeida 2008]
- esophagus (PDE5); Homo sapiens [Bischoff 2004]
- eye (rod outer segment); Mus musculus [Tsang 2011]
- gametocyte; Plasmodium falciparum [Taylor 2008]
- heart; Homo sapiens, Mus musculus [Lin 2000, Giordano 2001, Wang 2003, Lakics 2010]
- heart (enzyme isoform PDE5 mRNA and protein are markedly upregulated in hypertrophied human right ventricle); Homo sapiens [Nagendran 2007]
- heart (enzyme isoform PDE5 mRNA and protein are markedly upregulated in hypertrophied right ventricle); Rattus norvegicus [Nagendran 2007]
- heart (low gene expression); Homo sapiens [Almeida 2008]
- heart (whole myocardium from failing hearts have 50% lower PDE5A expression and 30% less total and EMD82639-inhibitable cGMP-PDE activity); Canis lupus familiaris [Senzaki 2001]
- HEK-293 cell; Homo sapiens [Wilson 2006]
- Hep-G2 cell; Homo sapiens [Wilson 2006]
- hippocampus; Rattus norvegicus, Homo sapiens [Domek-Lopacinska 2008, Lakics 2010]
- hippocampus (pyramidal cells and granule cells); Rattus norvegicus, Mus musculus [van Staveren 2002]
- HT-29 cell (colon cancer cell); Homo sapiens [Liu 2002]
- hypothalamus; Homo sapiens [Lakics 2010]
- ileum; Homo sapiens [Sopory 2004]
- jejunum; Homo sapiens [Sopory 2004]
- K-562 cell; Homo sapiens [Almeida 2008]
- kidney; Homo sapiens [Wang 2003, Koehler 2009, Lakics 2010]
- kidney (28fold decrease in cGMP-phosphodiesterase after treatment of animals with 50 mg/kg cyclosporin A); Rattus norvegicus [Hosogai 2001]
- kidney (increased intrarenal isoform PDE5 level mediates the blunted natriuretic response to atrial natriuretic peptide during pregnancy and may contribute to the physiological volume expansion); Rattus norvegicus [Knight 2007]
- kidney (inner medullary collecting duct cells); Rattus norvegicus [Ni 2001]
- kidney (low expression); Mus musculus [Giordano 2001]
- kidney (low gene expression); Homo sapiens [Almeida 2008]
- L-1210 cell; Mus musculus [Guo 2015]
- larva; Bombyx mori [Morishima 1975]
- Lewis lung carcinoma cell; Mus musculus [Guo 2015]

Enzyme: EC 3.1.4.35: 3',5'-cyclic-GMP phosphodiesterase.

References:
[Francis 1988] Francis, S.H.; Corbin, J.D. Purification of cGMP-binding protein phosphodiesterase from rat lung (1988), Methods Enzymol., 159, 722-729.
[Yamazaki 1988a] Yamazaki, A.; Bitensky, M.W.; Casnellie, J.E. Photoaffinity labeling of high-affinity cGMP-specific noncatalytic binding sites on cGMP phosphodiesterase of rod outer segments (1988), Methods Enzymol., 159, 730-736.
[Yamazaki 1988b] Yamazaki, A.; Tatsumi, M.; Bitensky, M.W. Purification of rod outer segment GTP-binding protein subunits and cGMP phosphodiesterase by single-step column chromatography (1988), Methods Enzymol., 159, 702-710.
[Deterre 1986] Deterre, P.; Bigay, J.; Robert, M.; Pfister, C.; Kuhn, H.; Chabre, M. Activation of retinal rod cyclic GMP-phosphodiesterase by transducin: characterization of the complex formed by phosphodiesterase inhibitor and transducin alpha-subunit (1986), Proteins Struct. Funct. Genet., 1, 188-193.
[Kawamura 1986] Kawamura, S.; Murakami, M. Characterization of the light-induced increase in the Michaelis constant of the cGMP phosphodiesterase in frog rod outer segments (1986), Biochim. Biophys. Acta, 870, 256-266.
[Bhatnager 1984] Bhatnager, N.B.; Bhatnagar, R.; Venkitasubramanian, T.A. Characterization and metabolism of cyclic guanosine 35-monophosphate in Mycobacterium smegmatis (1984), Biochem. Biophys. Res. Commun., 121, 634-640.
[Hurley 1982a] Hurley, J.B.; Stryer, L. Purification and characterization of the gamma regulatory subunit of the cyclic GMP phosphodiesterase from retinal rod outer segments (1982), J. Biol. Chem., 257, 11094-11099.
[Hurley 1982b] Hurley, J.B. Isolation and assay of a phosphodiesterase inhibitor from retinal rod outer segments (1982), Methods Enzymol., 81, 542-547.
[Liebman 1982] Liebman, P.A.; Tavormina Evanczuk, A. Real time assay of rod disk membrane cGMP phosphodiesterase and its controller enzymes (1982), Methods Enzymol., 81, 532-542.
[Methven 1980] Methven, P.; Lemon, M.; Bhoola, K. The metabolism of cyclic nucleotides in the guinea-pig pancreas. Cyclic AMP phosphodiesterase and cyclic GMP phosphodiesterase (1980), Biochem. J., 186, 491-498.
[Morishima 1975] Morishima, I. Cylic nucleotide phosphodiesterase in silkworm. Characterization of cyclic GMP phosphodiesterase (1975), Biochim. Biophys. Acta, 410, 310-317.
[Caretta 1986] Caretta, A.; Stein, P.J. Light- and nucleotide-dependent binding of phosphodiesterase to rod disk membranes: correlation with light-scattering changes and vesicle aggregation (1986), Biochemistry, 25, 2335-2341.
[Sitaramayya 1983] Sitaramayya, A.; Liebman, P.A. Phosphorylation of rhodopsin and quenching of cyclic GMP phosphodiesterase activation by ATP at weak bleaches (1983), J. Biol. Chem., 258, 12106-12109.
[Kawamura 1993] Kawamura, S. Rhodopsin phosphorylation as a mechanism of cyclic GMP phosphodiesterase regulation by S-modulin (1993), Nature, 362, 855-857.
[Artemyev 1996] Artemyev, N.O.; Natochin, M.; Busman, M.; Schey, K.L.; Ha mM, H.E. Mechanism of photoreceptor cGMP phosphodiesterase inhibition by its gamma subunits (1996), Proc. Natl. Acad. Sci. USA, 93, 5407-5412.
[Artemyev 1992] Artemyev, N.O.; Hamm, H.E. Two-site high-affinity interaction between inhibitory and catalytic subunits of rod cyclic GMP phosphodiesterase (1992), Biochem. J., 283, 273-279.
[Whalen 1990] Whalen, M.M.; Bitensky, M.W.; Takemoto, D.J. The effect of the gamma-subunit of the cyclic GMP phosphodiesterase of bovine and frog (Rana catesbiana) retinal rod outer segments on the kinetic parameters of the enzyme (1990), Biochem. J., 265, 655-658.
[Srivastava 1995] Srivastava, D.; Fox, D.A.; Hurwitz, R.L. Effects of magnesium on cyclic GMP hydrolysis by the bovine retinal rod cyclic GMP phosphodiesterase (1995), Biochem. J., 308, 653-658.
[Oppert 1991a] Oppert, B.; Cunnick, J.M.; Hurt, D.; Tamoto, D.J. Identification of the retinal cyclic GMP phosphodiesterase inhibitory gamma-subunit interaction sites on the catalytic alpha-subunit (1991), J. Biol. Chem., 266, 16607-16613.
[Natochin 1996] Natochin, M.; Artemyev, N.O. An interface of interaction between photoreceptor cGMP phosphodiesterase catalytic subunits and inhibitory gamma subunits (1996), J. Biol. Chem., 271, 19964-19969.
[Arshavsky 1992] Arshavsky, V.Y.; Dumke, C.L.; Bownds, M.D. Noncatalytic cGMP-binding sites of amphibian rod cGMP phosphodiesterase control interaction with its inhibitory gamma-subunits (1992), J. Biol. Chem., 267, 24501-24507.
[Udovichenko 1993] Udovichenko, I.P.; Cunnick, J.; Gonzales, K.; Takemoto, D.J. Phosphorylation of bovine rod photoreceptor cyclic GMP phosphodiesterase (1993), Biochem. J., 295, 49-55.
[Tar 1994] Tar, A.; Ting, T.D.; Ho, Y.K. Purification of bovine retinal cGMP phosphodiesterase (1994), Methods Enzymol., 238, 3-12.
[Otto-Bruc 1993] Otto-Bruc, A.; Antonny, B.; Vuong, T.M.; Chardin, P.; Chabre, M. Interaction between the retinal cyclic GMP phosphodiesterase inhibitor and transducin. Kinetics and affinity studies (1993), Biochemistry, 32, 8636-8645.
[Oppert 1991b] Oppert, B.; Gonzalez, K.; Hurt, D.; Cunnick, J.; Takemoto, D. Retinal cyclic-GMP phosphodiesterase gamma-subunit: use of mutant synthetic peptides to define function (1991), Biochem. Biophys. Res. Commun., 181, 306-309.
[Oppert 1991c] Oppert, B.; Takemoto, D.J. Identification of the gamma-subunit interaction sites in the retinal cyclic-GMP phosphodiesterase gamma-subunit (1991), Biochem. Biophys. Res. Commun., 178, 474-479.
[Lin 2000] Lin, C.S.; Lau, A.; Tu, R.; Lue, T.F. Expression of three isoforms of cGMP-binding cGMP-specific phosphodiesterase (PDE5) in human penile cavernosum (2000), Biochem. Biophys. Res. Commun., 268, 628-635.
[Okada 2002] Okada, D.; Asakawa, S. Allosteric activation of cGMP-specific, cGMP-binding phosphodiesterase (PDE5) by cGMP (2002), Biochemistry, 41, 9672-9679.
[Giordano 2001] Giordano, D.; De Stefano, M.E.; Citro, G.; Modica, A.; Giorgi, M. Expression of cGMP-binding cGMP-specific phosphodiesterase (PDE5) in mouse tissues and cell lines using an antibody against the enzyme amino-terminal domain (2001), Biochim. Biophys. Acta, 1539, 16-27.
[Hosogai 2001] Hosogai, N.; Seki, J.; Goto, T. Reciprocal regulation of cyclic GMP content by cyclic GMP-phosphodiesterase and guanylate cyclase in SHR with CsA-induced nephrotoxicity (2001), Br. J. Pharmacol., 134, 995-1002.
[Liu 2002] Liu, L.; Underwood, T.; Li, H.; Pamukcu, R.; Thompson, W.J. Specific cGMP binding by the cGMP binding domains of cGMP-binding cGMP specific phosphodiesterase (2002), Cell. Signal., 14, 45-51.
[Sopory 2004] Sopory, S.; Kaur, T.; Visweswariah, S.S. The cGMP-binding, cGMP-specific phosphodiesterase (PDE5): intestinal cell expression, regulation and role in fluid secretion (2004), Cell. Signal., 16, 681-692.
[Senzaki 2001] Senzaki, H.; Smith, C.J.; Juang, G.J.; Isoda, T.; Mayer, S.P.; Ohler, A.; Paolocci, N.; Tomaselli, G.F.; Hare, J.M.; Kass, D.A. Cardiac phosphodiesterase 5 (cGMP-specific) modulates beta-adrenergic signaling in vivo and is down-regulated in heart failure (2001), FASEB J., 15, 1718-1726.
[Wang 2003] Wang, P.; Wu, P.; Egan, R.W.; Billah, M.M. Identification and characterization of a new human type 9 cGMP-specific phosphodiesterase splice variant (PDE9A5). Differential tissue distribution and subcellular localization of PDE9A variants (2003), Gene, 314, 15-27.
[Yamazaki 2002] Yamazaki, M.; Li, N.; Bondarenko, V.A.; Yamazaki, R.K.; Baehr, W.; Yamazaki, A. Binding of cGMP to GAF domains in amphibian rod photoreceptor cGMP phosphodiesterase (PDE). Identification of GAF domains in PDE alphabeta subunits and distinct domains in the PDE gamma subunit involved in stimulation of cGMP binding to GAF domains (2002), J. Biol. Chem., 277, 40675-40686.
[van Staveren 2002] van Staveren, W.C.; Glick, J.; Markerink-van Ittersum, M.; Shimizu, M.; Beavo, J.A.; Steinbusch, H.W.; de Vente, J. Cloning and localization of the cGMP-specific phosphodiesterase type 9 in the rat brain (2002), J. Neurocytol., 31, 729-741.
[Ni 2001] Ni, X.P.; Safai, M.; Gardner, D.G.; Humphreys, M.H. Increased cGMP phosphodiesterase activity mediates renal resistance to ANP in rats with bile duct ligation (2001), Kidney Int., 59, 1264-1273.
[Wang 2001] Wang, P.; Wu, P.; Myers, J.G.; Stamford, A.; Egan, R.W.; Billah, M.M. Characterization of human, dog and rabbit corpus cavernosum type 5 phosphodiesterases (2001), Life Sci., 68, 1977-1987.
[Sung 2003] Sung, B.J.; Hwang, K.Y.; Jeon, Y.H.; Lee, J.I.; Heo, Y.S.; Kim, J.H.; Moon, J.; Yoon, J.M.; Hyun, Y.L.; Kim, E.; Eum, S.J.; Park, S.Y.; Lee, J.O.; Lee, T.G.; Ro, S.; Cho, J.M. Structure of the catalytic domain of human phosphodiesterase 5 with bound drug molecules (2003), Nature, 425, 98-102.
[Dolci 2006] Dolci, S.; Belmonte, A.; Santone, R.; Giorgi, M.; Pellegrini, M.; Carosa, E.; Piccione, E.; Lenzi, A.; Jannini, E.A. Subcellular localization and regulation of type-1C and type-5 phosphodiesterases (2006), Biochem. Biophys. Res. Commun., 341, 837-846.
[Yuasa 2005] Yuasa, K.; Mi-Ichi, F.; Kobayashi, T.; Yamanouchi, M.; Kotera, J.; Kita, K.; Omori, K. PfPDE1, a novel cGMP-specific phosphodiesterase from the human malaria parasite Plasmodium falciparum (2005), Biochem. J., 392, 221-229.
[Day 2006] Day, J.P.; Houslay, M.D.; Davies, S.A. A novel role for a Drosophila homologue of cGMP-specific phosphodiesterase in the active transport of cGMP (2006), Biochem. J., 393, 481-488.
[Castro 2006] Castro, L.R.; Verde, I.; Cooper, D.M.; Fischmeister, R. Cyclic guanosine monophosphate compartmentation in rat cardiac myocytes (2006), Circulation, 113, 2221-2228.
[Bischoff 2004] Bischoff, E. Potency, selectivity, and consequences of nonselectivity of PDE inhibition (2004), Int. J. Impot. Res., 16, S11-S14.
[Mo 2004] Mo, E.; Amin, H.; Bianco, I.H.; Garthwaite, J. Kinetics of a cellular nitric oxide/cGMP/phosphodiesterase-5 pathway (2004), J. Biol. Chem., 279, 26149-26158.
[Huang 2004] Huang, D.; Hinds, T.R.; Martinez, S.E.; Doneanu, C.; Beavo, J.A. Molecular determinants of cGMP binding to chicken cone photoreceptor phosphodiesterase (2004), J. Biol. Chem., 279, 48143-48151.
[Giordano 2004] Giordano, D.; Giorgi, M.; Tata, A.M.; Modica, A.; Augusti-Tocco, G. Expression of PDE5 splice variants during ontogenesis of chick dorsal root ganglia (2004), J. Neurosci. Res., 78, 815-823.
[Keravis 2005] Keravis, T.; Thaseldar-Roumie, R.; Lugnier, C. Assessment of phosphodiesterase isozyme contribution in cell and tissue extracts (2005), Methods Mol. Biol., 307, 63-74.
[Oelke 2006] Oelke, M.; Hedlund, P.; Albrecht, K.; Ellinghaus, P.; Stief, C.G.; Jonas, U.; Andersson, K.E.; Uckert, S. Expression of cAMP and cGMP-phosphodiesterase isoenzymes 3, 4, and 5 in the human clitoris: immunohistochemical and molecular biology study (2006), Urology, 67, 1111-1116.
[Waldkirch 2005] Waldkirch, E.; Uckert, S.; Yildirim, H.; Sohn, M.; Jonas, U.; Stief, C.G.; Andersson, K.E.; Hedlund, P. Cyclic AMP-specific and cyclic GMP-specific phosphodiesterase isoenzymes in human cavernous arteries--immunohistochemical distribution and functional significance (2005), World J. Urol., 23, 405-410.
[Knight 2007] Knight, S.; Snellen, H.; Humphreys, M.; Baylis, C. Increased renal phosphodiesterase-5 activity mediates the blunted natriuretic response to ANP in the pregnant rat (2007), Am. J. Physiol. Renal Physiol., 292, F655-F659.
[Bader 2007] Bader, S.; Kortholt, A.; Van Haastert, P.J. Seven Dictyostelium discoideum phosphodiesterases degrade three pools of cAMP and cGMP (2007), Biochem. J., 402, 153-161.
[Zoraghi 2007] Zoraghi, R.; Francis, S.H.; Corbin, J.D. Critical amino acids in phosphodiesterase-5 catalytic site that provide for high-affinity interaction with cyclic guanosine monophosphate and inhibitors (2007), Biochemistry, 46, 13554-13563.
[Witwicka 2007] Witwicka, H.; Kobialka, M.; Siednienko, J.; Mitkiewicz, M.; Gorczyca, W.A. Expression and activity of cGMP-dependent phosphodiesterases is up-regulated by lipopolysaccharide (LPS) in rat peritoneal macrophages (2007), Biochim. Biophys. Acta, 1773, 209-218.
[Nagendran 2007] Nagendran, J.; Archer, S.L.; Soliman, D.; Gurtu, V.; Moudgil, R.; Haromy, A.; St Aubin, C.; Webster, L.; Rebeyka, I.M.; Ross, D.B.; Light, P.E.; Dyck, J.R.; Michelakis, E.D. Phosphodiesterase type 5 is highly expressed in the hypertrophied human right ventricle, and acute inhibition of phosphodiesterase type 5 improves contractility (2007), Circulation, 116, 238-248.
[Lin 2006] Lin, C.S.; Lin, G.; Xin, Z.C.; Lue, T.F. Expression, distribution and regulation of phosphodiesterase 5 (2006), Curr. Pharm. Des., 12, 3439-3457.
[Filippi 2007] Filippi, S.; Morelli, A.; Sandner, P.; Fibbi, B.; Mancina, R.; Marini, M.; Gacci, M.; Vignozzi, L.; Vannelli, G.B.; Carini, M.; Forti, G.; Maggi, M. Characterization and functional role of androgen-dependent PDE5 activity in the bladder (2007), Endocrinology, 148, 1019-1029.
[Wilson 2006] Wilson, S.J.; Smyth, E.M. Internalization and recycling of the human prostacyclin receptor is modulated through its isoprenylation-dependent interaction with the delta subunit of cGMP phosphodiesterase 6 (2006), J. Biol. Chem., 281, 11780-11786.
[Guo 2006] Guo, L.W.; Muradov, H.; Hajipour, A.R.; Sievert, M.K.; Artemyev, N.O.; Ruoho, A.E. The inhibitory gamma subunit of the rod cGMP phosphodiesterase binds the catalytic subunits in an extended linear structure (2006), J. Biol. Chem., 281, 15412-15422.
[Grant 2006] Grant, J.E.; Guo, L.W.; Vestling, M.M.; Martemyanov, K.A.; Arshavsky, V.Y.; Ruoho, A.E. The N terminus of GTP gamma S-activated transducin alpha-subunit interacts with the C terminus of the cGMP phosphodiesterase gamma-subunit (2006), J. Biol. Chem., 281, 6194-6202.
[Day 2008] Day, J.P.; Cleghon, V.; Houslay, M.D.; Davies, S.A. Regulation of a Drosophila melanogaster cGMP-specific phosphodiesterase by prenylation and interaction with a prenyl-binding protein (2008), Biochem. J., 414, 363-374.
[Almeida 2008] Almeida, C.B.; Traina, F.; Lanaro, C.; Canalli, A.A.; Saad, S.T.; Costa, F.F.; Conran, N. High expression of the cGMP-specific phosphodiesterase, PDE9A, in sickle cell disease (SCD) and the effects of its inhibition in erythroid cells and SCD neutrophils (2008), Br. J. Haematol., 142, 836-844.
[Domek-Lopacinska 2008] Domek-Lopacinska, K.; Strosznajder, J.B. The effect of selective inhibition of cyclic GMP hydrolyzing phosphodiesterases 2 and 5 on learning and memory processes and nitric oxide synthase activity in brain during aging (2008), Brain Res., 1216, 68-77.
[Sasseville 2008] Sasseville, M.; Cote, N.; Gagnon, M.C.; Richard, F.J. Up-regulation of 3',5'-cyclic guanosine monophosphate-specific phosphodiesterase in the porcine cumulus-oocyte complex affects steroidogenesis during in vitro maturation (2008), Endocrinology, 149, 5568-5576.
[Maschi 2008] Maschi, O.; Cero, E.D.; Galli, G.V.; Caruso, D.; Bosisio, E.; DellAgli, M. Inhibition of human cAMP-phosphodiesterase as a mechanism of the spasmolytic effect of Matricaria recutita L (2008), J. Agric. Food Chem., 56, 5015-5020.
[Chen 2008] Chen, J.; Yoshida, T.; Bitensky, M.W. Light-induced translocation of cyclic-GMP phosphodiesterase on rod disc membranes in rat retina (2008), Mol. Vis., 14, 2509-2517.
[Goncalves 2009] Goncalves, R.L.; Lugnier, C.; Keravis, T.; Lopes, M.J.; Fantini, F.A.; Schmitt, M.; Cortes, S.F.; Lemos, V.S. The flavonoid dioclein is a selective inhibitor of cyclic nucleotide phosphodiesterase type 1 (PDE1) and a cGMP-dependent protein kinase (PKG) vasorelaxant in human vascular tissue (2009), Eur. J. Pharmacol., 620, 78-83.
[Schaefer 2009] Schaefer, S.; Ellinghaus, P.; Janssen, W.; Kramer, F.; Lustig, K.; Milting, H.; Kast, R.; Klein, M. Chronic inhibition of phosphodiesterase 5 does not prevent pressure-overload-induced right-ventricular remodelling (2009), Cardiovasc. Res., 82, 30-39.
[Dadvar 2009] Dadvar, P.; Kovanich, D.; Folkers, G.E.; Rumpel, K.; Raijmakers, R.; Heck, A.J. Phosphatidylethanolamine-binding proteins, including RKIP, exhibit affinity for phosphodiesterase-5 inhibitors (2009), ChemBioChem, 10, 2654-2662.
[Toque 2009] Toque, H.A.; Priviero, F.B.; Zemse, S.M.; Antunes, E.; Teixeira, C.E.; Webb, R.C. Effect of the phosphodiesterase 5 inhibitors sildenafil, tadalafil and vardenafil on rat anococcygeus muscle: functional and biochemical aspects (2009), Clin. Exp. Pharmacol. Physiol., 36, 358-366.
[Sun 2010] Sun, X.Z.; Li, Z.F.; Liu, Y.; Fang, P.; Li, M.X. Inhibition of cGMP phosphodiesterase 5 suppresses matrix metalloproteinase-2 production in pulmonary artery smooth muscles cells (2010), Clin. Exp. Pharmacol. Physiol., 37, 362-367.
[Laties 2009] Laties, A.M. Vision disorders and phosphodiesterase type 5 inhibitors: a review of the evidence to date (2009), Drug Saf., 32, 1-18.
[Barren 2009] Barren, B.; Gakhar, L.; Muradov, H.; Boyd, K.K.; Ramaswamy, S.; Artemyev, N.O. Structural basis of phosphodiesterase 6 inhibition by the C-terminal region of the gamma-subunit (2009), EMBO J., 28, 3613-3622.
[Liu 2008] Liu, C.Q.; Leung, F.P.; Lee, V.W.; Lau, C.W.; Yao, X.; Lu, L.; Huang, Y. Prevention of nitroglycerin tolerance in vitro by T0156, a selective phosphodiesterase type 5 inhibitor (2008), Eur. J. Pharmacol., 590, 250-254.
[Korkmaz 2009] Korkmaz, S.; Radovits, T.; Barnucz, E.; Neugebauer, P.; Arif, R.; Hirschberg, K.; Loganathan, S.; Seidel, B.; Karck, M.; Szabo, G. Dose-dependent effects of a selective phosphodiesterase-5-inhibitor on endothelial dysfunction induced by peroxynitrite in rat aorta (2009), Eur. J. Pharmacol., 615, 155-162.
[Sejima 2009] Sejima, H.; Tominaga, K.; Egawa, T.; Ikeda, M.; Shibuya, K.; Kameyama, N.; Yamauchi, A.; Shuto, H.; Kataoka, Y. Gender differences in tail-skin flushing induced by nitrates and phosphodiesterase type 5 inhibitors in a climacteric mouse model (2009), Eur. J. Pharmacol., 624, 66-70.
[Koehler 2009] Koehler, T.S.; McVary, K.T. The relationship between erectile dysfunction and lower urinary tract symptoms and the role of phosphodiesterase type 5 inhibitors (2009), Eur. Urol., 55, 38-48.
[Das 2008] Das, A.; Xi, L.; Kukreja, R.C. Protein kinase G-dependent cardioprotective mechanism of phosphodiesterase-5 inhibition involves phosphorylation of ERK and GSK3beta (2008), J. Biol. Chem., 283, 29572-29585.
[Muradov 2009] Muradov, H.; Boyd, K.K.; Haeri, M.; Kerov, V.; Knox, B.E.; Artemyev, N.O. Characterization of human cone phosphodiesterase-6 ectopically expressed in Xenopus laevis rods (2009), J. Biol. Chem., 284, 32662-32669.
[Pifarre 2010] Pifarre, P.; Prado, J.; Giralt, M.; Molinero, A.; Hidalgo, J.; Garcia, A. Cyclic GMP phosphodiesterase inhibition alters the glial inflammatory response, reduces oxidative stress and cell death and increases angiogenesis following focal brain injury (2010), J. Neurochem., 112, 807-817.
[Donato 2009] Donato, M.A.; Saraiva, K.L.; Soares e Silva, A.K.; Wanderley, M.I.; Peixoto, C.A. Follicle development and luteal cell morphology altered by phosphodiesterase-5 inhibitor (2009), Micron, 40, 845-850.
[Taylor 2008] Taylor, C.J.; McRobert, L.; Baker, D.A. Disruption of a Plasmodium falciparum cyclic nucleotide phosphodiesterase gene causes aberrant gametogenesis (2008), Mol. Microbiol., 69, 110-118.
[Rybalkina 2010] Rybalkina, I.G.; Tang, X.B.; Rybalkin, S.D. Multiple affinity states of cGMP-specific phosphodiesterase for sildenafil inhibition defined by cGMP-dependent and cGMP-independent mechanisms (2010), Mol. Pharmacol., 77, 670-677.
[Li 2009] Li, M.; Sun, X.; Li, Z.; Liu, Y. Inhibition of cGMP phosphodiesterase 5 suppresses serotonin signalling in pulmonary artery smooth muscles cells (2009), Pharmacol. Res., 59, 312-318.
[Clark 2009] Clark, A.S.; Meerts, S.H.; Guarraci, F.A. Zaprinast, a phosphodiesterase type-5 inhibitor, alters paced mating behavior in female rats (2009), Physiol. Behav., 96, 289-293.
[Wang 2009] Wang, H.G.; Yan, X.Y.; Cai, Y.M.; Wang, H.G.; Chen, J.Y. The effect of phosphodiesterase isoenzyme 5 inhibitors on ureteropelvic junction obstruction in rabbits (2009), Urol. Int., 83, 316-322.
[Tsang 2011] Tsang, S.H.; Woodruff, M.L.; Lin, C.S.; Jacobson, B.D.; Naumann, M.C.; Hsu, C.W.; Davis, R.J.; Cilluffo, M.C.; Chen, J.; Fain, G.L. Effect of the ILE86TER mutation in the gamma subunit of cGMP phosphodiesterase (PDE6) on rod photoreceptor signaling (2011), Cell. Signal., 24, 181-188.
[Giachini 2011] Giachini, F.R.; Lima, V.V.; Carneiro, F.S.; Tostes, R.C.; Webb, R.C. Decreased cGMP level contributes to increased contraction in arteries from hypertensive rats: role of phosphodiesterase 1 (2011), Hypertension, 57, 655-663.
[Tosi 2011] Tosi, J.; Davis, R.J.; Wang, N.K.; Naumann, M.; Lin, C.S.; Tsang, S.H. shRNA knockdown of guanylate cyclase 2e or cyclic nucleotide gated channel alpha 1 increases photoreceptor survival in a cGMP phosphodiesterase mouse model of retinitis pigmentosa (2011), J. Cell. Mol. Med., 15, 1778-1787.
[Yamazaki 2010a] Yamazaki, A.; Bondarenko, V.A.; Matsuura, I.; Tatsumi, M.; Kurono, S.; Komori, N.; Matsumoto, H.; Hayashi, F.; Yamazaki, R.K.; Usukura, J. Mechanism for the regulation of mammalian cGMP phosphodiesterase6. 1: identification of its inhibitory subunit complexes and their roles (2010), Mol. Cell. Biochem., 339, 215-233.
[Yamazaki 2010b] Yamazaki, A.; Tatsumi, M.; Bondarenko, V.A.; Kurono, S.; Komori, N.; Matsumoto, H.; Matsuura, I.; Hayashi, F.; Yamazaki, R.K.; Usukura, J. Mechanism for the regulation of mammalian cGMP phosphodiesterase6. 2: isolation and characterization of the transducin-activated form (2010), Mol. Cell. Biochem., 339, 235-251.
[Lakics 2010] Lakics, V.; Karran, E.H.; Boess, F.G. Quantitative comparison of phosphodiesterase mRNA distribution in human brain and peripheral tissues (2010), Neuropharmacology, 59, 367-374.
[Kelly 2014] Kelly, M.P.; Adamowicz, W.; Bove, S.; Hartman, A.J.; Mariga, A.; Pathak, G.; Reinhart, V.; Romegialli, A.; Kleiman, R.J. Select 3,5-cyclic nucleotide phosphodiesterases exhibit altered expression in the aged rodent brain (2014), Cell. Signal., 26, 383-397.
[Kuechler 2018] Kuechler, P.; Zimmermann, G.; Winzker, M.; Janning, P.; Waldmann, H.; Ziegler, S. Identification of novel PDEdelta interacting proteins (2018), Bioorg. Med. Chem., 26, 1426-1434 .
[Guo 2015] Guo, L.; Luo, L.; Ju, R.; Chen, C.; Zhu, L.; Li, J.; Yu, X.; Ye, C.; Zhang, D. Carboxyamidotriazole A novel inhibitor of both cAMP-phosphodiesterases and cGMP-phosphodiesterases (2015), Eur. J. Pharmacol., 746, 14-21 .